A compound

Properties:
* Formula: C12H24O11. 2H2O
* Exact mass: 380.153
* Mol weight: 380.3429

Name of this compound: Lactitol dihydrate
KEGG compound C13542

Cross-references:
* CAS: 81025-03-8
* PubChem: 853909
* ChEBI: 34810
* NIKKAJI: J2.784.675K
